# Na+-translocating Fd:NADH oxidoreductase

Organism: Bacteria and Archaea
Source: COG database 2024

Orthologous groups:
- RnfB: Na+-translocating ferredoxin:NAD+ oxidoreductase RNF, RnfB subunit (COG2878; category energy production and conversion; PMID 24045950)
- RnfC: Na+-translocating ferredoxin:NAD+ oxidoreductase  RNF, RnfC subunit (COG4656; category energy production and conversion)
- RnfA: Na+-translocating ferredoxin:NAD+ oxidoreductase RNF, RnfA subunit (COG4657; category energy production and conversion)
- RnfD: Na+-translocating ferredoxin:NAD+ oxidoreductase  RNF, RnfD subunit (COG4658; category energy production and conversion)
- RnfG: Na+-translocating ferredoxin:NAD+ oxidoreductase RNF, RnfG subunit (COG4659; category energy production and conversion)
- RnfE: Na+-translocating ferredoxin:NAD+ oxidoreductase  RNF, RnfE subunit (COG4660; category energy production and conversion)
